pyrophosphate--fructose 6-phosphate 1-phosphotransferase

Organism: Arabidopsis thaliana
Cofactors: Magnesium

Subunits:
pyrophosphate--fructose 6-phosphate 1-phosphotransferase subunit alpha 1 (PFP-ALPHA1, UniProt Q9SYP2), EC 2.7.1.90. Pyrophosphate--fructose 6-phosphate 1-phosphotransferase subunit alpha is the regulatory subunit of the enzyme that catalyzes the reversible conversion of beta-D-fructose 6-phosphate into beta-D-fructose 1,6-bisphosphate. In Arabidopis thaliana, this cytosol-located subunit it is encoded by two genes (PFP-ALPHA1, PFP-ALPHA2).
pyrophosphate--fructose 6-phosphate 1-phosphotransferase subunit beta 1 (PFP-BETA1, UniProt Q8W4M5), EC 2.7.1.90 . Pyrophosphate--fructose 6-phosphate 1-phosphotransferase subunit beta is the catalytic subunit of the enzyme that catalyzes the reversible conversion of beta-D-fructose 6-phosphate into beta-D-fructose 1,6-bisphosphate. In Arabidopis thaliana, this cytosol-located subunit it is encoded by two genes (PFP-BETA1, PFP-BETA2). It requires magnesium ion as a cofactor.

Reactions catalysed:
Pyrophosphate + β-D-Fructose 6-phosphate <=> Phosphate + Fructose 1,6-bisphosphate